IPO7: innate immunity interactions
Curated in InnateDB. Organism: Homo sapiens.

- ZBTB38 interacts with IPO7 (physical association). anti bait coimmunoprecipitation, epithelial cell, embryonic kidney cell line, PMID 26186194